immune-related
Organism: Homo sapiens
Source: CellPhoneDB, functional category of intercellular communication
Parent category: ligand

Members (1):
LGALS9